L-lysine biosynthesis via DAP pathway in Brucella ovis (strain ATCC 25840 / 63/290 / NCTC 10512)

Class: Amino-acid biosynthesis

Sub-pathway: (S)-tetrahydrodipicolinate from L-aspartate
Step 3 of 4: 4-hydroxy-tetrahydrodipicolinate synthase, gene dapA (BOV_0640), UniProt A5VPI5, EC 4.3.3.7
  L-aspartate 4-semialdehyde + pyruvate = (2S,4S)-4-hydroxy-2,3,4,5-tetrahydrodipicolinate + H2O + H(+) [RHEA:34171]
  Location: Cytoplasm
  Evidence for the pathway: by sequence model

Sub-pathway: LL-2,6-diaminopimelate from (S)-tetrahydrodipicolinate (succinylase route)
Step 1 of 3: 2,3,4,5-tetrahydropyridine-2,6-dicarboxylate N-succinyltransferase, gene dapD (BOV_A0969), UniProt A5VVT4, EC 2.3.1.117
  (S)-2,3,4,5-tetrahydrodipicolinate + succinyl-CoA + H2O = (S)-2-succinylamino-6-oxoheptanedioate + CoA [RHEA:17325]
  Location: Cytoplasm
  Evidence for the pathway: by sequence model
Step 3 of 3: Succinyl-diaminopimelate desuccinylase, gene dapE (BOV_A0972), UniProt A5VVT7, EC 3.5.1.18
  N-succinyl-(2S,6S)-2,6-diaminopimelate + H2O = (2S,6S)-2,6-diaminopimelate + succinate [RHEA:22608]
  Cofactors: Zn(2+), Co(2+)
  Function: Catalyzes the hydrolysis of N-succinyl-L,L-diaminopimelic acid (SDAP), forming succinate and LL-2,6-diaminopimelate (DAP), an intermediate involved in the bacterial biosynthesis of lysine and meso-diaminopimelic acid, an essential component of bacterial cell walls.
  Evidence for the pathway: by sequence model

Sub-pathway: DL-2,6-diaminopimelate from LL-2,6-diaminopimelate
Step 1 of 1: Diaminopimelate epimerase, gene dapF (BOV_1859), UniProt A5VSQ7, EC 5.1.1.7
  (2S,6S)-2,6-diaminopimelate = meso-2,6-diaminopimelate [RHEA:15393]
  Location: Cytoplasm
  Function: Catalyzes the stereoinversion of LL-2,6-diaminopimelate (L,L-DAP) to meso-diaminopimelate (meso-DAP), a precursor of L-lysine and an essential component of the bacterial peptidoglycan.
  Evidence for the pathway: by sequence model
